Targeting IL4/IL4R for the treatment of epithelial cancer metastasis
Targeting IL4/IL4R for the treatment of epithelial cancer metastasis. Katherine Venmar Bankaitis, et al. Clin Exp Metastasis. ;32(8):847-856. PMC4651701, F1

IL4 induces heterodimerization of the IL4Rα and γC subunits to form the type I IL4 receptor in hematopoietic cells including lymphocytes (depicted). This results in the activation of JAK proteins. The two main pathways activated after the phosphorylation of JAKs in response to IL4 in immune cells are the IRS/PI3K/AKT pathway and the JAK/STAT6 pathway. Activation of these pathways in lymphocytes results in the transcription of IL4 responsive genes and the promotion of pro-growth phenotypes. IL4 has also been shown to activate mTOR in T lymphocytes for the regulation of differentiation. Some non-hematopoietic cells including epithelial cancer cells can express the type II IL4R, consisting of the IL4Rα and IL13Rα1 subunits. IL4 directly promotes pro-growth and pro-metastatic phenotypes downstream of the type II IL4R in epithelial cancer cells through several signaling pathways including PI3K/AKT, MAPK/ERK, JAK/STAT6, and mTOR.

Automatic matches of the figure's words to Homo sapiens gene names (unchecked): IL4, JAK3, STAT6, IRS1, IL13RA1, MTOR, JAK1, JAK2, TYK2, IRS2
Automatic matches of the figure's words to Mus musculus gene names (unchecked): Il4, Tme, Il4ra, Jak3, Stat6, Irs1, Il13ra1, Mtor, Jak1, Jak2, Tyk2, Irs2
